Lysine Distinctively Manipulates Myogenic Regulatory Factors and Wnt/Ca2+ Pathway in Slow and Fast Muscles, and Their Satellite Cells of Postnatal Piglets
Lysine Distinctively Manipulates Myogenic Regulatory Factors and Wnt/Ca2+ Pathway in Slow and Fast Muscles, and Their Satellite Cells of Postnatal Piglets. Xiaofan Wang, et al. Cells. 2024 Apr;13(7):650. PMC11011516, F6

The current study depicts different Lys-manipulated mechanisms on the Wnt/Ca2+pathway and myogenic differentiation in fast (semimembranosus) and slow (semitendinosus) muscle and satellites cells. Lys deficiency stimulates the Wnt/Ca2+pathway and myogenic differentiation in fast muscle, while it suppresses these biological processes in slow muscle. (SC: satellite cells; MyoG: myogenin; MRF4: myogenic regulatory factor 4; PKC: protein kinase C, CaN: calcineurin; CaMKII: calcium/calmodulin-dependent protein kinase II; NFAT: nuclear factor of activated T; PLC: phospholipase C; DVL: disheveled).

Automatic matches of the figure's words to Homo sapiens gene names (unchecked): WNT1, WNT2, WNT2B, WNT3, WNT3A, WNT4, WNT6, WNT7A, WNT7B, WNT8A, WNT8B, WNT9A, WNT9B, WNT10A, WNT10B, WNT11, WNT16, WNT5A, WNT5B, HSPG2, PLCE1, PLCZ1, PLCB1, PLCB2, PLCB3, PLCB4, PLCD1, PLCD3, PLCD4, PLCG1, PLCG2, DVL1, DVL1P1, DVL2, DVL3, FASTK, FOXD3-AS1, CAMK2G, PRRT2, PRKCA, PRKCB, PRKCD, PRKCE, PRKCG, PRKCH, PRKCI, PRKCQ, PRKCZ, PRKD3, NFATC1, NFATC2, NFATC3, NFATC4, NFAT5, MYOG, MYH6
